myelination enabled by tmem163a and tmem163b(D.rerio)
GO-CAM causal activity model. Organism: Danio rerio.

Activities:
1. activity of tmem163a [genetic interaction: PMID 35455965]
   is causally upstream of or within oligodendrocyte development [genetic interaction: PMID 35455965]
2. activity of tmem163b [genetic interaction: PMID 35455965]
   is causally upstream of or within oligodendrocyte development [genetic interaction: PMID 35455965]
3. activity of tmem163a [genetic interaction: PMID 35455965]
   is causally upstream of or within myelination [genetic interaction: PMID 35455965]
4. activity of tmem163b [genetic interaction: PMID 35455965]
   is causally upstream of or within myelination [genetic interaction: PMID 35455965]

Gene products: tmem163a, tmem163b